Organism: Homo sapiens

Regulation collected from pathway and interaction resources:
E2F4 (Transcription factor E2F4) regulates transcription of [this gene product] [HTRIdb; PMID 17531812]
Binding partners, no direction known: TSG101 [HINT, HPRD, HuRI, IntAct, Lit-BM-17, Wang; PMID 15218037, 15240819, 24284069, 33961781, 35271311, 25416956, 32296183, 15604093, 21757351, 22405001]; VPS28 [HINT, HPRD, Lit-BM-17; PMID 15240819, 33961781, 35271311, 15509564, 21757351, 26186194]

Intercellular roles and location: intracellular

Target: VPS37A
Identifier: Q8NEZ2
Protein name: Vacuolar protein sorting-associated protein 37A